EC 1.13.99.3: tryptophan 2'-dioxygenase (BRENDA)
Reaction: L-tryptophan + O2 = (indol-3-yl)glycolaldehyde + CO2 + NH3
Class: Oxidoreductases > Acting on single donors with incorporation of molecular oxygen (oxygenases) > Miscellaneous
Synonyms: indole-3-alkane alpha-hydroxylase, indolyl-3-alkane alpha-hydroxylase, oxidase, tryptophan side-chain alpha,beta-, oxidase, tryptophan side-chain alpha,beta-, II, tryptophan side chain oxidase, tryptophan side chain oxidase II, tryptophan side chain oxidase type I, tryptophan side-chain alpha,beta-oxidase, tryptophan side-chain oxidase, TSO, TSO I, TSO II, TSOII
BRENDA pathways: tryptophan metabolism
KEGG pathways: Tryptophan metabolism
MetaCyc pathways: L-tryptophan degradation V (side chain pathway)

Protein in Pseudomonas fluorescens: ATCC 29574 [Takai 1987, Narumiya 1979, Ito 1981, Ushiro 1979, Ushiro 1978]; studied in [Suzuki 2003]
Natural substrates and products in Pseudomonas fluorescens: L-tryptophan + O2 -> 3-indoleglycolaldehyde + CO2 + NH3 (first enzyme of metabolic pathway for tryptophan) [Takai 1987, Narumiya 1979]
Substrates and products in Pseudomonas fluorescens: 3-indoleacetaldehyde + O2 -> ? [Takai 1987]; 3-indolelactate + O2 -> ? [Takai 1987]; 3-indolemethanol + O2 -> ? [Takai 1987, Ushiro 1979, Ushiro 1978]; 3-indolepropionate + O2 -> ? [Takai 1987]; 3-indolepyruvate + O2 -> ? [Takai 1987]; 3-indolethanol + O2 -> ? [Takai 1987]; 3-methylindole + O2 -> 3-indolecarboxaldehyde + H2O (O2 required, 2,6-dichlorophenolindophenol and ferricyanide replace O2) [Takai 1987]; 3-methylindole + O2 -> 3-indolecarboxaldehyde + H2O (3-methylindole is skatole, two-step sequential reactions) [Takai 1987]; 5-hydroxytryptamine + O2 -> ? [Takai 1987]; alpha-hydroxy-L-tryptophan + O2 -> ? [Takai 1987]; D-tryptophan + O2 -> ? [Takai 1987]; L-tryptophan + O2 -> 3-indoleglycolaldehyde + CO2 + NH3 (O2 required, 2,6-dichlorophenolindophenol and ferricyanide replace O2) [Takai 1987]; Leu-Trp + O2 -> Leu-alpha,beta-dehydrotryptamine + CO2 + H2O (O2 required, 2,6-dichlorophenolindophenol and ferricyanide replace O2) [Takai 1987]; Leu-Trp-Leu + O2 -> ? [Takai 1987]; melatonin + O2 -> ? [Takai 1987]; ferricyanide is highly efficient towards TSO II compared with TSO I [Takai 1987]; 2,6-dichlorophenolindophenol preferred by TSO I, TSO II less active on L-tryptophan and almost inactive when alpha-amino group of tryptophan retained [Takai 1987]; N-acetyl-L-tryptophanamide + O2 -> N-acetyl-alpha,beta-didehydrotryptophanamide + H2O (above pH 5.8, O2 required, 2,6-dichlorophenolindophenol and ferricyanide replace O2) [Takai 1987]; N-acetyl-L-tryptophanamide + O2 -> beta-keto-N-acetyltryptophanamide + H2O (two-step sequential reactions, below pH 5.8, O2 required, 2,6-dichlorophenolindophenol and ferricyanide replace O2; product: intermediate: beta-hydroxy erythro- and threo-N-acetyl-L-tryptophanamide) [Takai 1987]; tryptamine + O2 -> ? [Takai 1987]; tryptophan + O2 -> indolyloxazoline + H2O (internally located tryptophan, O2 required, 2,6-dichlorophenolindophenol and ferricyanide replace O2; product: further formation of alpha,beta-didehydrotryptophan residue (after isomerization) or a diastereomeric mixture of beta-hydroxytryptophan residues (after hydration)) [Takai 1987]; L-tryptophan + O2 -> 3-indoleglycolaldehyde + CO2 + NH3 [Narumiya 1979, Ito 1981]; Leu-Trp + O2 -> Leu-alpha,beta-dehydrotryptamine + CO2 + H2O [Ito 1981]; Leu-Trp-Leu + O2 -> Leu-beta-hydroxy-Trp-Leu + Leu-beta-hydroxy-Trp-Leu + Leu-alpha,beta-dehydro-Trp-Leu + ? (product: ratio of products depends on pH and ionic strength) [Ito 1981]
Substrates and products in Pseudomonas fluorescens: substrate: yeast mating hormone (alpha-factor); product: with any substrate 3-indolecarboxaldehyde is a sole detectable by-product [Ito 1981]; Trp-Leu + O2 -> threo-beta-hydroxytryptophan + erythro-beta-hydroxytryptophan + ? [Ito 1981]; 3-indolemethanol + ferricyanide <=> ? [Ushiro 1979]; dehydrogenase component abstracts electrons from the substrate and transfers them to oxidation-reduction dyes (e.g. potassium ferricyanide, 2,6-dichlorophenolindophenol) but not to molecular oxygen, the oxidase component transfers electrons from the former component to oxygen [Ushiro 1979]; 3-methylindole + O2 -> 3-indolecarboxaldehyde + H2O (product: intermediate: 3-indolemethanol, under anaerobic conditions with ferricyanide) [Ushiro 1978]
Cofactors in Pseudomonas fluorescens: heme (hemoprotein) [Takai 1987, Ushiro 1979]; heme (TSO II: 1 mol of protoheme IX per mol of enzyme) [Takai 1987]; heme (TSO I: 2 mol of protoheme IX per mol of enzyme) [Takai 1987]; heme (dehydrogenase component: 0.73 mol protoheme IX per mol of component) [Ushiro 1979]
Metals and ions in Pseudomonas fluorescens: Fe (TSO I: 4 mol of Fe per mol of enzyme) [Takai 1987]; Fe (TSO II: 2 mol of Fe per mol of enzyme) [Takai 1987]; Fe (dehydrogenase component: 0.67 atoms of iron per mol of component) [Ushiro 1979]
Activators (+) in Pseudomonas fluorescens: enzyme is activated 1.5fold and 3fold in presence of 8 M urea and 0.5% SDS respectively [Takai 1987]
Inhibitors (-) in Pseudomonas fluorescens: CO (weak) [Takai 1987]; hydroxylamine (almost completely at 1 mM, TSO I and II, not: dehydrogenase component) [Takai 1987]; KCN (almost completely at 0.2 mM, TSO I and II, not: dehydrogenase component) [Takai 1987]; Sodium azide (weak) [Takai 1987]; Sodium nitrite (almost completely at 1 mM, TSO I and II, not: dehydrogenase component) [Takai 1987]; hydroxylamine [Ushiro 1979]; indole-3-methanol (inhibits oxidation of skatole) [Ushiro 1979]; KCN [Ushiro 1979]; skatole (inhibits oxidation of indole-3-methanol) [Ushiro 1979]
KM in Pseudomonas fluorescens: 0.0015 mM for L-tryptophan (TSO I) [Takai 1987]; 0.01 mM for L-tryptophan (TSO II) [Takai 1987]; 0.0154 mM for 3-Methylindole (TSO I) [Takai 1987]; 0.025 mM for 3-Methylindole (TSO II) [Takai 1987]; 0.0435 mM for 3-indolemethanol (TSO I) [Takai 1987]; 0.05-0.055 mM for O2 (+ skatole or 3-indolemethanol, TSO I) [Takai 1987]; 0.055 mM for 3-indolemethanol (TSO II) [Takai 1987]; 0.1 mM for N-Acetyl-L-tryptophanamide (TSO I) [Takai 1987]; 0.12 mM for N-Acetyl-L-tryptophanamide (TSO II) [Takai 1987]; 0.48 mM for indole-3-methanol [Ushiro 1979]; 0.67 mM for ferricyanide [Ushiro 1979]; 0.0154 mM for 3-Methylindole (+ skatole) [Ushiro 1978]; 0.0435 mM for 3-indolemethanol [Ushiro 1978]; 0.05 mM for O2 (cosubstrate 3-methylindole, i.e. skatole) [Ushiro 1978]; 0.055 mM for 3-indolemethanol (cosubstrate O2) [Ushiro 1978]
Specific activity in Pseudomonas fluorescens: 29.2 µmol/min/mg [Ushiro 1979]
Variants in Pseudomonas fluorescens: isolation of a spontaneous mutant with reduced production of indole-3-acetic acid due to reduction of enzymic activity to about 10% of wild-type, biocontrol properties of the mutant strain are not affected [Suzuki 2003]
Subunits in Pseudomonas fluorescens: x * 64000 + x * 40000 + x + 35000 + x * 28000, TSO I, SDS-PAGE [Takai 1987]; x * 72000 + x * 48000, TSO II, SDS-PAGE [Takai 1987]; dimer (1 * 72000 (dehydrogenase component) + 1 * 48000 (oxidase component), TSO II, SDS-PAGE) [Takai 1987, Ushiro 1979]; dimer (dehydrogenase component abstracts electrons from the substrate and transfers them to oxidation-reduction dyes e.g. potassium ferricyanide, 2,6-dichlorophenolindophenol, but not to molecular oxygen, the oxidase component transfers electrons from the former component to oxygen) [Ushiro 1979]
Molecular weight in Pseudomonas fluorescens: 28000 Da (x * 64000 + x * 40000 + x + 35000 + x * 28000, TSO I, SDS-PAGE) [Takai 1987]; 40000 Da (x * 64000 + x * 40000 + x + 35000 + x * 28000, TSO I, SDS-PAGE) [Takai 1987]; 48000 Da (1 * 72000 (dehydrogenase component) + 1 * 48000 (oxidase component), TSO II, SDS-PAGE) [Takai 1987, Ushiro 1979]; 48000 Da (x * 72000 + x * 48000, TSO II, SDS-PAGE) [Takai 1987]; 64000 Da (x * 64000 + x * 40000 + x + 35000 + x * 28000, TSO I, SDS-PAGE) [Takai 1987]; 72000 Da (1 * 72000 (dehydrogenase component) + 1 * 48000 (oxidase component), TSO II, SDS-PAGE) [Takai 1987, Ushiro 1979]; 72000 Da (x * 72000 + x * 48000, TSO II, SDS-PAGE) [Takai 1987]; 150000 Da (TSO II) [Takai 1987]; 150000 Da (TSO II, gel filtration) [Takai 1987]; 280000 Da (TSO I, gel filtration) [Takai 1987]
pH optimum in Pseudomonas fluorescens: 3 (L-tryptophan) [Takai 1987]; 3-7 (broad, TSO II with N-acetyl-L-tryptophanamide, ferricyanide reductase activity of TSO II and dehydrogenase component) [Takai 1987]; 3.5 [Ushiro 1979]
Temperature optimum in Pseudomonas fluorescens: 25 °C (assay at) [Ushiro 1979]
pH stability in Pseudomonas fluorescens: 2 (TSO I, 4°C, 4 days, 36% loss of activity) [Takai 1987]; 6 (TSO I, 4°C, 4 days, 72% loss of activity) [Takai 1987]; 11 (TSO I, 4°C, 4 days, 93% loss of activity) [Takai 1987]
Thermal stability in Pseudomonas fluorescens: 70 °C (TSO II, 10 min, pH 6.0, 70% loss of activity) [Takai 1987]; 80 °C (TSO I, 5 min, pH 6, 50% loss of activity) [Takai 1987]
Storage in Pseudomonas fluorescens: -80°C, several months [Takai 1987]
Purification in Pseudomonas fluorescens: TSO I and TSO II as well as dehydrogenase component and oxidase component of TSO II [Takai 1987]; dehydrogenase component and oxidase component [Ushiro 1979]

Protein in Pseudomonas sp.: studied in [Noda 1977, Takai 1984, Takai 1977, Roberts 1977, Zavala 1983, Noda 1978]
Reaction and mechanism in Pseudomonas sp.: L-tryptophan + O2 = (indol-3-yl)glycolaldehyde + CO2 + NH3 (model of mechanism) [Takai 1984]; L-tryptophan + O2 = (indol-3-yl)glycolaldehyde + CO2 + NH3 (primary reaction is hydroxylation of the side chain carbon adjacent to the indole ring, decarboxylation (of tryptophan only) is secondary) [Roberts 1977]
Substrates and products in Pseudomonas sp.: hormone-releasing factor + O2 -> ? [Noda 1977]; Leu-Trp-Leu + O2 -> ? [Noda 1977]; N-acetyl-L-tryptophanamide + O2 -> N-acetyl-alpha,beta-didehydrotryptophanamide + H2O [Noda 1977, Takai 1977, Roberts 1977, Noda 1978]; substrates: tryptophan residues in human alpha- and beta-globins [Takai 1984]; 3-indoleacetamide + O2 -> ? [Takai 1977]; 3-indolelactate + O2 -> ? [Takai 1977]; 3-indolepropionate + O2 -> ? [Takai 1977, Roberts 1977]; 3-indolethanol + O2 -> ? [Takai 1977]; 3-methylindole + O2 -> 3-indolecarboxaldehyde + H2O [Takai 1977]; D-tryptophan + O2 -> ? [Takai 1977]; L-tryptophan + O2 -> 3-indoleglycolaldehyde + CO2 + NH3 [Takai 1977, Roberts 1977]; melatonin + O2 -> ? [Takai 1977]; overview: specificity [Takai 1977, Roberts 1977]; N-acetyl-L-tryptophan + O2 -> ? [Takai 1977]; N-acetylacetamide + O2 -> ? [Takai 1977]; tryptamine + O2 -> ? [Takai 1977]; 5-hydroxy-L-tryptophan + O2 -> ? [Roberts 1977]; 5-methyl-DL-tryptophan + O2 -> ? [Roberts 1977]; DL-5-fluorotryptophan + O2 -> ? [Roberts 1977]; indole-3-butyric acid + O2 -> ? [Roberts 1977]; L-Trp-L-Phe + O2 + O2 -> ? [Roberts 1977]; L-Trp-L-Trp + O2 -> ? [Roberts 1977]; L-tryptophan methyl ester + O2 -> ? [Roberts 1977]; substrate: tryptophan containing di- and oligopeptides [Roberts 1977]; N-acetyl-L-tryptophanamide + O2 -> N-acetyl-alpha,beta-didehydrotryptophanamide + H2O (product: main product, intermediate is 5-(3-indolyl)-2-methyl-2-oxazoline-4-carboxamide) [Zavala 1983]; tryptophan + O2 -> indolyloxazoline + H2O (internally located tryptophan, O2 required, 2,6-dichlorophenolindophenol and ferricyanide replace O2; product: further formation of alpha,beta-didehydrotryptophan residue (after isomerization) or a diastereomeric mixture of beta-hydroxytryptophan residues (after hydration)) [Zavala 1983]; N-acetyl-L-tryptophanamide + O2 -> beta-keto-N-acetyltryptophanamide + H2O [Noda 1978]
Cofactors in Pseudomonas sp.: heme (hemoprotein) [Noda 1977, Takai 1984, Takai 1977, Roberts 1977]; heme (contains 1.1 mol of heme per mol of enzyme) [Roberts 1977]
Metals and ions in Pseudomonas sp.: Fe (contains 0.8 mol of iron per mol of enzyme) [Roberts 1977]
Activators (+) in Pseudomonas sp.: enzyme is activated 1.5fold and 3fold in presence of 8 M urea and 0.5% SDS respectively [Takai 1977]
Inhibitors (-) in Pseudomonas sp.: CO (weak) [Takai 1977]; hydroxylamine [Takai 1977, Roberts 1977]; KCN [Takai 1977, Roberts 1977]; Sodium azide (weak) [Takai 1977]
KM in Pseudomonas sp.: 0.0015 mM for L-tryptophan (at pH 6.0) [Takai 1977]; 0.004 mM for L-tryptophan (at pH 3.0) [Takai 1977]
Specific activity in Pseudomonas sp.: 1.3 µmol/min/mg [Takai 1977]; 14 µmol/min/mg [Roberts 1977]
Molecular weight in Pseudomonas sp.: 280000 Da (gel filtration) [Takai 1977]; 250000 Da (sedimentation equilibrium ultracentrifugation) [Roberts 1977]
pH optimum in Pseudomonas sp.: 3 [Takai 1977]
Temperature optimum in Pseudomonas sp.: 25 °C (assay at) [Takai 1977]
pH stability in Pseudomonas sp.: 2 [Takai 1977]; 6 [Takai 1977]; 11 [Takai 1977]
Thermal stability in Pseudomonas sp.: 80 °C [Takai 1977]
Storage in Pseudomonas sp.: -80°C, several months [Takai 1977]; 0°C, pH 6, stable in presence of either 80% ethyl alcohol, 6 M urea or 0.5% SDS for at least 6 h [Takai 1977]

Protein in Pseudomonas sp. ATCC 29574: studied in [Ai 2021]
Natural substrates and products in Pseudomonas sp. ATCC 29574: L-tryptophan + O2 -> (indol-3-yl)glycolaldehyde + CO2 + NH3 [Ai 2021]
Function in Pseudomonas sp. ATCC 29574: physiological function (the enzyme has inhibitory effects on the proliferation and migration of HCCLM3 (human hepatocarcinoma cell line) and HepG2 cells. The enzyme can inhibit proliferation and promotes apoptosis) [Ai 2021]
Subunits in Pseudomonas sp. ATCC 29574: x * 44000, SDS-PAGE [Ai 2021]
pI in Pseudomonas sp. ATCC 29574: 5.7 (calculated from amino acid sequence) [Ai 2021]
Purification in Pseudomonas sp. ATCC 29574: affinity column chromatography [Ai 2021]
Names used in Pseudomonas sp. ATCC 29574: tryptophan side-chain oxidase [Ai 2021]; TSOII [Ai 2021]

Protein in Pseudomonas sp. XA: studied in [Roberts 1977]
Substrates and products in Pseudomonas sp. XA: 3-indolepropionate + O2 -> ? [Roberts 1977]; L-tryptophan + O2 -> 3-indoleglycolaldehyde + CO2 + NH3 [Roberts 1977]; overview: specificity [Roberts 1977]; substrate: tryptophan containing di- and oligopeptides [Roberts 1977]; N-acetyl-L-tryptophanamide + O2 -> N-acetyl-alpha,beta-didehydrotryptophanamide + H2O [Roberts 1977]

Protein in Homo sapiens: studied in [Ho 1993]
Application in Homo sapiens: medicine (use for tryptophan depletion in patients with refractory acute lymphocytic leukemia) [Ho 1993]

Protein in Pseudomonas fluorescens HP72: studied in [Suzuki 2003]

References:
[Takai 1987] Takai, K.; Hayaishi, O. Purification and properties of tryptophan side chain oxidase types I and II from Pseudomonas (1987), Methods Enzymol., 142, 195-217.
[Noda 1977] Noda, Y.; Takai, K.; Tokuyama, T.; Narumiya, S.; Ushiro, H.; Hayaishi, O. Enzymatic oxidation of acetyltryptophanamide- and tryptophan-containing peptides. Formation of dehydrotryptophan (1977), J. Biol. Chem., 252, 4413-4415.
[Takai 1984] Takai, K.; Sasai, Y.; Morimoto, H.; Yamazaki, H.; Yoshii, H.; Inoue, S. Enzymatic dehydrogenation of tryptophan residues of human globins by tryptophan side chain oxidase II (1984), J. Biol. Chem., 259, 4452-4457.
[Takai 1977] Takai, K.; Ushiro, H.; Noda, Y.; Narumiya, S.; Tokuyama, T.; Hayaishi, O. cristalline hemoprotein from Pseudomonas that catalyzes oxidation of side chain of tryptophan and other indole derivatives (1977), J. Biol. Chem., 252, 2638-2656.
[Narumiya 1979] Narumiya, S.; Takai, K.; Tokuyama, T.; Noda, Y.; Ushiro, H.; Hayaishi, O. A new metabolic pathway of tryptophan initiated by tryptophan side chain oxidase (1979), J. Biol. Chem., 254, 7007-7015.
[Roberts 1977] Roberts, J.; Rosenfeld, H.J. Isolation, crystallization, and properties of indolyl-3-alkane alpha-hydroxylase. A novel tryptophan-metabolizing enzyme (1977), J. Biol. Chem., 252, 2640-2647.
[Zavala 1983] Zavala, F.; Takai, K.; Hayaishi, O. Isolation and characterization of the common intermediate in dichotomous reaction catalyzed by tryptophan side chain oxidase (1983), J. Biol. Chem., 258, 344-351.
[Ito 1981] Ito, S.; Takai, K.; Tokuyama, T.; Hayaishi, O. Enzymatic modification of tryptophan residues by tryptophan side chain oxidase I and II from Pseudomonas (1981), J. Biol. Chem., 256, 7834-7843.
[Ushiro 1979] Ushiro, H.; Takai, K.; Narumiya, S.; Ito, S.; Hayaishi, O. Isolation and reconstitution of two electron transfer components of tryptophan side chain oxidase (1979), J. Biol. Chem., 254, 11794-11797.
[Ushiro 1978] Ushiro, H.; Takai, K.; Noda, Y.; Narumiya, S.; Tokuyama, T.; Hayaishi, O. Tryptophan side chain oxidase from Pseudomonas. Oxidation of skatole to indole-3-carboxaldehyde via indole-3-methanol (1978), J. Biol. Chem., 253, 9002-9008.
[Noda 1978] Noda, Y.; Takai, K.; Tokuyama, T.; Narumiya, S.; Ushiro, H.; Hayaishi, O. Tryptophan side chain oxidase from Pseudomonas. pH-Dependent formation of alpha,beta-didehydro, beta-hydroxy, and beta-keto derivatives of N-acetyltryptophanamide (1978), J. Biol. Chem., 253, 4819-4822.
[Ho 1993] Ho, D.H.; Covington, W.P.; Wallerstein, R.O.; Hester, J.P.; Lin, J.R.; Brown, N.S.; Newman, R.A.; Krakoff, I.H.; Freireich, E.J. Depletion of patients' plasma tryptophan using tryptophan side-chain oxidase columns (1993), Cancer Invest., 11, 252-257.
[Suzuki 2003] Suzuki, S.; He, Y.; Oyaizu, H. Indole-3-Acetic acid production in Pseudomonas fluorescens HP72 and its association with suppression of creeping bentgrass brown patch (2003), Curr. Microbiol., 47, 138-143.
[Ai 2021] Ai, Y.; Wang, B.; Xiao, S.; Luo, S.; Wang, Y. Tryptophan side-chain oxidase enzyme suppresses hepatocellular carcinoma growth through degradation of tryptophan (2021), Int. J. Mol. Sci., 22, 12428 .